Deoxyribose-phosphate aldolase (gene DEOC, UniProt C0MG52, HMDBP12267); also called DERA, 2-deoxy-D-ribose 5-phosphate aldolase, Phosphodeoxyriboaldolase, Deoxyriboaldolase

Organism: Streptococcus equi subsp. zooepidemicus H70
EC: 4.1.2.4
Specific function: Catalyzes a reversible aldol reaction between acetaldehyde and D-glyceraldehyde 3-phosphate to generate 2-deoxy-D-ribose 5-phosphate.
Domains: DeoC (PF01791)

Pathways:
2-deoxy-D-ribose 1-phosphate degradation; pentose phosphate pathway

Associated metabolites:
2-Deoxy-D-ribose

Gene Ontology:
Biological process: carbohydrate catabolic process; deoxyribonucleotide catabolic process; deoxyribose phosphate catabolic process
Cellular component: cytoplasm
Molecular function: deoxyribose-phosphate aldolase activity

References:
PMID 19325880